# spindle
Organism: Homo sapiens
Source: Ramilowski location, location

Members (129):
- ANXA11, ARHGEF2, ARL2BP, ARL3, ARL8B, ASPM, AURKB, AURKC, BIRC5, CALM1, CALM2, CALM3, CAPN6, CCSAP, CDC14A, CDC16, CDC42, CDCA8, CENPE, CENPF, CENPV, CEP162, CEP170, CEP350, CHAMP1, CIAO2B, CKAP2, CLASP1, CLASP2, CRMP1, CSNK1D, CSPP1, CTDP1, DCTN3, DLGAP5, DYNLT1, ECT2, ERCC2, EVI5, FAM83D, FBXO5, HASPIN, HAUS1, HAUS2, HAUS3, HAUS4, HAUS5, HAUS6, HAUS7, HAUS8
- HEPACAM2, HSPB1, INCENP, INVS, JTB, KATNA1, KBTBD8, KIF14, KIF15, KIF20A, KIF20B, KIF23, KIF2A, KIF2B, KIF4A, KIFC1, KLHL21, KLHL22, KLHL42, KNTC1, MAD1L1, MAD2L1BP, MAD2L2, MAK, MAP1S, MAP7D1, MAP7D3, MAP9, MAPK1, MID1, MMS19, MTUS1, MZT1, MZT2A, MZT2B, NDE1, NDEL1, NEDD9, NSUN2, NUP85, NUSAP1, PAFAH1B1, PARP4, PIN4, PKHD1, PKP4, PLEKHG6, PLK1, PRPF19, PSRC1
- PTP4A1, RACGAP1, RASSF1, RCC2, RGS14, RIF1, RMDN1, RMDN2, RMDN3, SAC3D1, SBDS, SEPTIN12, SEPTIN2, SEPTIN6, SEPTIN7, SKA1, SKA2, SKA3, SNCG, SPAG5, SPAST, SPECC1L, SPICE1, TERF1, TPR, TPX2, TTC28, VRK1, ZW10